# L-arabinose isomerase
KEGG ortholog K01804
Symbol: araA
EC: 5.3.1.4

Reactions catalysed
- L-Arabinose <=> L-Ribulose (R01761)
- beta-L-Arabinopyranose <=> L-Ribulose (R12991)
- D-Galactose <=> D-Tagatose (R13545)

Pathways
- Pentose and glucuronate interconversions (map00040)
- Galactose metabolism (map00052)
- Metabolic pathways (map01100)

Functional classification
- Enzymes > 5. Isomerases > 5.3  Intramolecular oxidoreductases > 5.3.1  Interconverting aldoses and ketoses, and related compounds > 5.3.1.4  L-arabinose isomerase

Genes in model organisms
- Escherichia coli K-12 MG1655: araA
- Bacillus subtilis subsp. subtilis 168: araA

Cross-references
- COG: COG2160
- GO: 0008733

References
- Lee N et al. The organization of the araBAD operon of Escherichia coli. Gene 47:231-44 (1986) PMID:3549454
- Bober JR and Nair NU. Galactose to tagatose isomerization at moderate temperatures with high conversion  and productivity. Nat Commun 10:4548 (2019) doi:10.1038/s41467-019-12497-8
